Organism: Saccharomyces cerevisiae S288C
EC: 1.8.4.8
Copies in the complex: 2

Reactions catalysed
Phosphoadenosine phosphosulfate + reduced thioredoxin => Sulfite + oxidized thioredoxin  + Hydrogen Ion + Adenosine 3',5'-diphosphate

Function
The NADP dependent reduction of PAPS into sulfite involves thioredoxin which probably plays the role of a thiol carrier.

Enzyme or complex:  3'-phospho-adenylylsulfate reductase (Phosphoadenosine phosphosulfate reductase, MET16, UniProt P18408)